MNXR183823: 5'-(N(7)-methyl 5'-triphosphoguanosine)-[mRNA] diphosphatase

Reaction: m7G5-pppR-mRNAs + H2O = N(7)-methyl-GMP + CPD-8630
Not balanced or not checked.
Compounds:
- m7G5-pppR-mRNAs (MNXM1104796; seedM:cpd28511), C16H22N5O20P4*2, charge -3, SMILES [*]OP(=O)([O-])O[C@H]1[C@@H](O)[C@H]([*])O[C@@H]1COP(=O)([O-])OP(=O)([O-])OP(=O)([O-])OC[C@H]1O[C@@H]([N+]2=CN(C)C3=C2N=C(N)NC3=O)[C@H](O)[C@@H]1O
- H2O (WATER; mnx:WATER), H2O, charge 0, SMILES [H]O[H]
- N(7)-methyl-GMP (MNXM1314; chebi:58285), C11H15N5O8P, charge -1, SMILES C[N+]1=CN([C@@H]2O[C@H](COP(=O)([O-])[O-])[C@@H](O)[C@H]2O)C2=C1C(=O)NC(N)=N2
- CPD-8630 (MNXM731514; seedM:cpd25368), C5H8O12P3*2, charge -3, SMILES [*][C@@H]1O[C@H](COP(=O)([O-])OP(=O)([O-])O)[C@@H](OP([*])(=O)[O-])[C@H]1O
EC numbers: 3.6.1.59 (5'-(N(7)-methyl 5'-triphosphoguanosine)-[mRNA] diphosphatase)

The same reaction in each source database:
- ModelSEED rxn41044: H2O + m7G5-pppR-mRNAs = H+ + 7-Methylguanosine 5'-phosphate + CPD-8630
